Relations of Homo sapiens (-)-cis-carveol in HumanCyc, through Pathway Commons
The pairs below are inferred automatically from reactions and complexes. Any citations are for those, not for the pair itself.

(-)-cis-carveol is produced from (4S)-limonene.